2-octyl-4H-1,3,2-benzodioxaphosphorin-2-oxide
Bos taurus, Comparative Toxicogenomics Database, MeSH C092561

2-octyl-4H-1,3,2-benzodioxaphosphorin-2-oxide results in decreased activity of protein:
- CEL, LPL (PMID 16449251)
